A glycan

Properties:
- Mass: 324.3 (Ino-P)
- Composition: (Man)2 (Ino-P)1

Name of this glycan: (Man)2 (Ino-P)1
KEGG glycan G11299

Cross-references:
- GlyTouCan: G77384RA
- JCGGDB: JCGG-STR019472

References:
- Jennemann R et al. Glycoinositolphosphosphingolipids (basidiolipids) of higher mushrooms. Eur J Biochem 268:1190-205 (2001) PMID:11231270
